polyethylene glycol-superoxide dismutase
Mus musculus, Comparative Toxicogenomics Database, MeSH C063471

Polyethylene glycol-superoxide dismutase results in increased oxidation of protein:
- Stat6 (PMID 26699812)

Interactions in context:
- polyethylene glycol-superoxide dismutase inhibits the reaction [Cyclosporine results in increased activity of ADAM17 protein] (PMID 32866465)
- polyethylene glycol-superoxide dismutase inhibits the reaction [Cyclosporine results in increased phosphorylation of ADAM17 protein] (PMID 32866465)
- polyethylene glycol-superoxide dismutase affects the reaction [Asbestos, Serpentine affects the expression of CHIL3 mRNA] (PMID 26699812)
- polyethylene glycol-superoxide dismutase inhibits the reaction [Cyclosporine results in increased phosphorylation of MAPK1 protein] (PMID 32866465)
- polyethylene glycol-superoxide dismutase inhibits the reaction [Cyclosporine results in increased phosphorylation of MAPK3 protein] (PMID 32866465)
- polyethylene glycol-superoxide dismutase inhibits the reaction [POLG gene mutant form results in increased chemical synthesis of Superoxides] (PMID 30038268)
- polyethylene glycol-superoxide dismutase affects the reaction [Asbestos, Serpentine affects the expression of RETNLA mRNA] (PMID 26699812)
- Dithiothreitol inhibits the reaction [Asbestos, Serpentine promotes the reaction [polyethylene glycol-superoxide dismutase results in increased oxidation of STAT6 protein]] (PMID 26699812)
- Dithiothreitol inhibits the reaction [polyethylene glycol-superoxide dismutase results in increased oxidation of STAT6 protein] (PMID 26699812)
- polyethylene glycol-superoxide dismutase affects the reaction [STAT6 protein affects the reaction [Asbestos, Serpentine affects the expression of TNF mRNA]] (PMID 26699812)

Effects on cell and tissue processes:
- STAT6 protein affects the reaction [[polyethylene glycol-superoxide dismutase co-treated with Asbestos, Serpentine] results in increased macrophage activation], in Bone Marrow, Macrophages, Cells, Cultured (PMID 26699812)
